Reaction: L-alanine (MNXM1105732) [side 1] + H(+) (MNXM1) [side 2] + glutathione (MNXM490899) [side 1] = gamma-Glu-Ala (MNXM1105815) [side 2] + L-cysteinylglycine (MNXM683) [side 2]
Mass and charge balanced. Transport between compartments.
Compounds:
- L-alanine (MNXM1105732; chebi:57972), C3H7NO2, charge 0, SMILES C[C@H]([NH3+])C(=O)[O-]
- H(+) (MNXM1; mnx:PROTON), H, charge 1, SMILES [H+]
- glutathione (MNXM490899; chebi:57925), C10H16N3O6S, charge -1, SMILES [NH3+][C@@H](CCC(=O)N[C@@H](CS)C(=O)NCC(=O)[O-])C(=O)[O-]
- gamma-Glu-Ala (MNXM1105815; chebi:50619), C8H14N2O5, charge 0, SMILES C[C@H](NC(=O)CC[C@H](N)C(=O)O)C(=O)O
- L-cysteinylglycine (MNXM683; chebi:61694), C5H10N2O3S, charge 0, SMILES [NH3+][C@@H](CS)C(=O)NCC(=O)[O-]

The same reaction in each source database:
- BiGG: Cys Gly C5H10N2O3S [extracellular] + 5 L Glutamyl L alanine C8H13N2O5 [extracellular] = L-Alanine [cytosol] + Reduced glutathione [cytosol]
- VMH: L-alanine [cytosol] + Reduced glutathione [cytosol] => L-cysteinylglycine [extracellular] + 5-L-Glutamyl-L-alanine [extracellular]

Names: G-glutamyltransferase (e)

Source identifiers: BiGG GTMLTe, VMH GTMLTe
MetaNetX MNXR100452
